Category: Smooth muscles
Organism: Homo sapiens
Source: UniProt tissue, tissue

Members (6):
- CALD1, HOPX, SSX1, SSX2, SYNE1, TPR